Reaction: geranylgeranyl-diphosphate:bacteriochlorophyllide-a geranylgeranytransferase
KEGG reaction R11514

[Equation]
Geranylgeranyl diphosphate + Bacteriochlorophyllide a <=> Geranylgeranyl bacteriochlorophyllide a + Diphosphate

[Compounds]
Diphosphate (C00013, H4P2O7)
Geranylgeranyl diphosphate (C00353, C20H36O7P2)
Bacteriochlorophyllide a (C18155, C35H36MgN4O6)
Geranylgeranyl bacteriochlorophyllide a (C21217, C55H68MgN4O6)

[Substrate-product pairs]
Bacteriochlorophyllide a / Geranylgeranyl bacteriochlorophyllide a (RC00020)

[Pathways]
Porphyrin metabolism (map00860)
Biosynthesis of secondary metabolites (map01110)

[Enzymes]
bacteriochlorophyll a synthase (EC 2.5.1.133)

[Orthologs]
chlorophyll/bacteriochlorophyll a synthase (chlG, bchG, K04040): Arabidopsis G4

[Cross-references]
RHEA: 49231
